microRNA: hsa-miR-4770
Species: Homo sapiens
Database: miRTarBase
Content: experimentally tested microRNA to target interactions; genes are those of the organism named

Weak evidence from HITS-CLIP, PMID 19536157 (3):
- ABAT (4-aminobutyrate aminotransferase)
- GLUL (glutamate-ammonia ligase)
- PNPO (pyridoxamine 5'-phosphate oxidase)

Weak evidence from HITS-CLIP, PMID 21572407 (2):
ORAI2, RRP7A

Weak evidence from HITS-CLIP, PMID 22927820 (2):
GJD2, ACOT9

Weak evidence from HITS-CLIP, PMID 23313552 (5):
MIER3, PPIL4, RAB33B, RPS19, SFT2D2

Weak evidence from HITS-CLIP, PMID 23706177 (1):
MYPN

Weak evidence from HITS-CLIP, PMID 23824327 (42):
ADH5 ANKRD9 C1orf50 C2orf15 CCR6 CERS4 CREG2 DCTN6 ELP2 FAXC FGD6 FSD2 GALNT6 GARIN1A GTF2H5 HYPK IKZF3 IL10RB KIAA0930 LRAT LRRC2 MYCBP NPR1 NUBPL NUDT3
OAS3 PLEKHA1 PRR23A RUNDC1 SCN2B SKAP2 SLC25A16 SLC25A33 SLC35F6 THAP1 TIMM8A TRIM71 TTC38 UBE2V2 ZNF429 ZNF440 ZNF573

Weak evidence from HITS-CLIP, PMID 27418678 (34):
AKR7A2, ANKS4B, APOL6, CCDC170, COX6B1, ELMOD1, EPB42, FAM241A, GLB1L, GMEB1, H2BC8, HOOK3, JAKMIP2, KCNJ3, LILRB1, MAGT1, MCOLN2, METAP1, MTA3, NOS1, NUCB1, OSTF1, POLR3A, RNF125, SNX2,
SP110, STAR, SWSAP1, TECPR1, TRMT2B, ZBTB37, ZNF426, ZNF708, ZNF878

Weak evidence from HITS-CLIP, PMID 28735896 (1):
AIRE

Weak evidence from PAR-CLIP, PMID 20371350 (6):
- CENPP (centromere protein P)
- ZNF277 (zinc finger protein 277)
- SLC30A9 (solute carrier family 30 member 9)
- IER5 (immediate early response 5)
- COMMD2 (COMM domain containing 2)
- IGFBP5 (insulin like growth factor binding protein 5)

Weak evidence from PAR-CLIP, PMID 21572407 (5):
BTF3L4 NFYB STOX2 ZBTB44 ZNF264

Weak evidence from PAR-CLIP, PMID 22012620 (3):
- RPS27 (ribosomal protein S27)
- YWHAB (tyrosine 3-monooxygenase/tryptophan 5-monooxygenase activation protein beta)
- GGA2 (golgi associated, gamma adaptin ear containing, ARF binding protein 2)

Weak evidence from PAR-CLIP, PMID 22100165 (8):
CASP5 FAM120AOS PAPPA NAPEPLD VOPP1 LRIT3 PGLS MIR9-1HG

Weak evidence from PAR-CLIP, PMID 22291592 (1):
- ZNF607 (zinc finger protein 607)

Weak evidence from PAR-CLIP, PMID 23446348 (12):
ADAMTS4, CALM3, CMPK1, DBT, ENO4, MAPK1, OR7D2, PHAX, SAMD8, SPTLC2, USP42, XIAP

Weak evidence from PAR-CLIP, PMID 23592263 (25):
- BBC3 (BCL2 binding component 3)
- CSRNP2 (cysteine and serine rich nuclear protein 2)
- GLRA3 (glycine receptor alpha 3)
- GXYLT1 (glucoside xylosyltransferase 1)
- HAAO (3-hydroxyanthranilate 3,4-dioxygenase)
- KAT7 (lysine acetyltransferase 7)
- KLK10 (kallikrein related peptidase 10)
- NCKAP1 (NCK associated protein 1)
- NFIC (nuclear factor I C)
- PLEKHM3 (pleckstrin homology domain containing M3)
- PPP2R5E (protein phosphatase 2 regulatory subunit B'epsilon)
- PRRC2B (proline rich coiled-coil 2B)
- RAB22A (RAB22A, member RAS oncogene family)
- RBM27 (RNA binding motif protein 27)
- RER1 (retention in endoplasmic reticulum sorting receptor 1)
- SECISBP2L (SECIS binding protein 2 like)
- SGPL1 (sphingosine-1-phosphate lyase 1)
- SLC25A25 (solute carrier family 25 member 25)
- SLC2A14 (solute carrier family 2 member 14)
- SYT7 (synaptotagmin 7)
- TAF1D (TATA-box binding protein associated factor, RNA polymerase I subunit D)
- TFPI (tissue factor pathway inhibitor)
- UCK2 (uridine-cytidine kinase 2)
- YARS1 (tyrosyl-tRNA synthetase 1)
- ZC3HAV1L (ZC3HAV1 like)

Weak evidence from PAR-CLIP, PMID 24398324 (1):
TUBB2A

Weak evidence from PAR-CLIP, PMID 26701625 (16):
- BRD2 (bromodomain containing 2)
- CLEC17A (C-type lectin domain containing 17A)
- TMEM214 (transmembrane protein 214)
- OAZ1 (ornithine decarboxylase antizyme 1)
- FSCN1 (fascin actin-bundling protein 1)
- CTXN1 (cortexin 1)
- TULP3 (TUB like protein 3)
- RCOR1 (REST corepressor 1)
- TTYH3 (tweety family member 3)
- EEIG1 (estrogen-induced osteoclastogenesis regulator 1)
- CDC25B (cell division cycle 25B)
- LMNB2 (lamin B2)
- PPP2R2A (protein phosphatase 2 regulatory subunit Balpha)
- AGAP1 (ArfGAP with GTPase domain, ankyrin repeat and PH domain 1)
- PLCD3 (phospholipase C delta 3)
- SMARCD2 (SWI/SNF related BAF chromatin remodeling complex subunit D2)

Weak evidence from PAR-CLIP, PMID 27292025 (5):
- ATP6V0E1 (ATPase H+ transporting V0 subunit e1)
- DNTTIP2 (deoxynucleotidyltransferase terminal interacting protein 2)
- TMEM33 (transmembrane protein 33)
- PDGFB (platelet derived growth factor subunit B)
- TERT (telomerase reverse transcriptase)
